Caption: Potential signaling pathway of the pks1‐derived products N1, N2 and nostovalerolactone are involved in. The factor required to activate pks1 BGC expression is not yet identified. *The PKS BGCs pks3 and pks4 are upregulated only in presence of nostovalerolactone and both nostoclides.
Paper: Deciphering Chemical Mediators Regulating Specialized Metabolism in a Symbiotic Cyanobacterium. Julia Krumbholz, et al. Angew Chem Int Ed Engl. 2022 Jun 27;61(26):e202204545. PMC9324945, F6
Pathway figure: Deciphering Chemical Mediators Regulating Specialized Metabolism in a Symbiotic Cyanobacterium
